Organism: Mus musculus
Source: PhosphoSitePlus regulatory sites

Modified sites with a known effect (1):
- T475 phosphorylation: RNRDHFAtIRTASLV | function: molecular association, regulation | process: cytoskeletal reorganization | protein binding: MYL5 (induced); DBN1 (induced) | note: spine development | PMID 25456499

Protein: Taok2 (TAO kinase 2)
Protein type: Apoptosis; EC 2.7.11.1; KINASE; Kinase, protein; Membrane protein, integral; Membrane protein, multi-pass; Protein kinase, STE; Protein kinase, Ser/Thr (non-receptor)
UniProt: Q6ZQ29
